Gene cluster studied by experiment.
Organism: Anaerostipes hadrus DSM 3319
Genome: NZ_KB290676.1, 26972-32883
Loci: HMPREF0369_RS08180-HMPREF0369_RS08195 (HMPREF0369_01715-HMPREF0369_01718)
Evidence: recombinant protein expression
PMID: 33439065

Genes in order:

HMPREF0369_RS08180, 1-1386 (-): CAZyme, GH32
HMPREF0369_RS08185, 1388-3295 (-): transporter, TC 4.A.1.2.12
HMPREF0369_RS08190, 3325-4716 (-): CAZyme, GH32
HMPREF0369_RS08195, 4935-5912 (-): transcription factor, LacI,DBD-SUPERFAMILY + 0036955

Together, these records describe fructan degradation locus of Anaerostipes hadrus DSM 3319 (PUL0639).